CYP39A1 (Homo sapiens): relations recorded in Comparative Toxicogenomics Database
Gene-to-gene relations here were derived automatically, often by joining two papers through a shared chemical. They need not mean that one gene acts on the other.

CYP39A1 has its expression controlled by NOG [PMID 27188386]; PPARA [PMID 19710929].
CYP39A1 is affected by 2,3,7,8-tetrachlorodibenzodioxine [PMID 20106945, 28213091, 33387578]; Arsenic Trioxide [PMID 15761015]; Lactic Acid [PMID 30851411]; N(alpha)-methyl-L-tryptophan [PMID 31054353]; acrylamide [PMID 32763439]; aflatoxin B1 [PMID 19770486, 20106945, 22100608, 27153756]; all-trans-retinoic acid [PMID 21934132]; belinostat [PMID 27188386]; benzo[a]pyrene [PMID 16545412, 19770486, 22228805, 27901495, 32234424]; carbamazepine [PMID 17112801]; cyclosporin A [PMID 20106945, 27989131]; dorsomorphin [PMID 27188386]; fulvestrant [PMID 31601247]; methylmercury chloride [PMID 28001369]; nickel atom [PMID 24768652, 25583101]; niclosamide [PMID 28284560]; obeticholic acid [PMID 27939613]; ochratoxin A [PMID 30559759]; paracetamol [PMID 26690555, 29067470]; perfluorooctanoic acid [PMID 32588087]; pirinixic acid [PMID 19710929]; sodium arsenite [PMID 34032870]; sulforaphane [PMID 31838189]; thimerosal [PMID 27188386]; trichostatin A [PMID 24935251, 27188386].
CYP39A1 is affected by valproic acid [PMID 17292431, 23179753, 24383497, 24896083, 24935251, 25979313 and 4 more]; vorinostat [PMID 27188386].